# Leukoencephalopathy with dystonia and motor neuropathy
KEGG disease H00874
Also called: Sterol carrier protein 2 deficiency
Category: Inherited metabolic disorder, Peroxisomal disease

Leukoencephalopathy with dystonia and motor neuropathy is a disorder caused by a deficiency of sterol carrier protein-2 (SCPx), a peroxisomal enzyme with thiolase activity, which is required for the breakdown of branched-chain fatty acids. The patient presents with torticollis and dystonic head tremor as well as slight cerebellar signs with intention tremor, nystagmus, hyposmia, and azoospermia.

## Genes
* SCP2 (sterol carrier protein 2)

## Pathways
* Primary bile acid biosynthesis (hsa00120)
* Peroxisome (hsa04146)

## Networks
* beta-Oxidation in peroxisome (nt06021)

## Parent group
* Peroxisomal beta-oxidation enzyme deficiency

## Classification
* Human diseases in ICD-11 classification > 05 Endocrine, nutritional or metabolic diseases > Metabolic disorders > Inborn errors of metabolism > 5C57  Peroxisomal diseases
* Pathway-based classification of diseases > Lipid/glycolipid metabolism > nt06021  beta-Oxidation in peroxisome

## Cross-references
* ICD-11: 5C57.1
* MeSH: C566654
* OMIM: 613724

## References
* Ferdinandusse S et al. Mutations in the gene encoding peroxisomal sterol carrier protein X (SCPx) cause leukencephalopathy with dystonia and motor neuropathy. Am J Hum Genet 78:1046-52 (2006) doi:10.1086/503921
